Regulon: GalR regulon
Species: Streptococcus gallolyticus UCN34
Database: RegPrecise 3
Biological process: Galactose utilization
Effector: Galactose
Regulator family: LacI
Regulator locus tag: GALLO_0197
Regulog: GalR - Streptococcaceae
Regulator type: Transcription factor
Regulation mode: repressor
Size: 5 genes in 3 operons
Method: comparative genomics reconstruction; positions are relative to the first gene's start codon

Regulated operons:
Operon galK-galT-galE
  Site: AAAACTTTAGTAAACTTTA at -87 (score 5.6)
  galK (GALLO_0198): Galactokinase (EC 2.7.1.6)
  galT (GALLO_0199): Galactose-1-phosphate uridylyltransferase (EC 2.7.7.10)
  galE (GALLO_0200): UDP-glucose 4-epimerase (EC 5.1.3.2)
Operon galM
  Site: AAACGTTTACAAAAAATTA at -65 (score 4.9)
  galM (GALLO_0137): Aldose 1-epimerase (EC 5.1.3.3)
Operon galR
  Site: TAAAGTTTACTAAAGTTTT at -82 (score 5.6)
  galR (GALLO_0197): Galactose utilization transcriptional regulator GalR, LacI family
